Reaction: acetyl-CoA:salutaridinol 7-O-acetyltransferase
KEGG reaction R04723

Equation
Acetyl-CoA + Salutaridinol <=> CoA + 7-O-Acetylsalutaridinol

Compounds
CoA (C00010, C21H36N7O16P3S)
Acetyl-CoA (C00024, C23H38N7O17P3S)
Salutaridinol (C05220, C19H23NO4)
7-O-Acetylsalutaridinol (C05322, C21H25NO5)

Substrate-product pairs
CoA / Acetyl-CoA (RC00004)
Salutaridinol / 7-O-Acetylsalutaridinol (RC00055)

Pathways
Isoquinoline alkaloid biosynthesis (map00950)
Metabolic pathways (map01100)
Biosynthesis of secondary metabolites (map01110)

Modules
Morphine biosynthesis, (S)-reticuline => morphine (M00944)

Enzymes
salutaridinol 7-O-acetyltransferase (EC 2.3.1.150)

Orthologs
salutaridinol 7-O-acetyltransferase (SALAT, K13393)

Cross-references
RHEA: 22859
